Coenzyme A biosynthesis in Actinobacillus pleuropneumoniae serotype 3 (strain JL03)

Class: Cofactor biosynthesis

Sub-pathway: CoA from (R)-pantothenate
Step 1 of 5: Pantothenate kinase, gene coaA (APJL_1539), UniProt B0BRA6, EC 2.7.1.33
  (R)-pantothenate + ATP = (R)-4'-phosphopantothenate + ADP + H(+) [RHEA:16373]
  Location: Cytoplasm
  Evidence for the pathway: by sequence model
Step 4 of 5: Phosphopantetheine adenylyltransferase, gene coaD (APJL_1152), UniProt B0BQ73, EC 2.7.7.3
  (R)-4'-phosphopantetheine + ATP + H(+) = 3'-dephospho-CoA + diphosphate [RHEA:19801]
  Cofactors: Mg(2+)
  Location: Cytoplasm
  Function: Reversibly transfers an adenylyl group from ATP to 4'-phosphopantetheine, yielding dephospho-CoA (dPCoA) and pyrophosphate.
  Evidence for the pathway: by sequence model
